Reaction: 1,2-Diacyl-sn-glycerol(20:5(5Z,8Z,11Z,14Z,17Z)/16:1(9Z)) + Digalactosyl-diacylglycerol(20:5(5Z,8Z,11Z,14Z,17Z)/16:0) = 1,2-Diacyl-3-O-galactosyl-sn-glycerol(20:5(5Z,8Z,11Z,14Z,17Z)/16:0) + 1,2-Diacyl-3-O-galactosyl-sn-glycerol(20:5(5Z,8Z,11Z,14Z,17Z)/16:1(9Z))
Not balanced or not checked.
Compounds:
- 1,2-Diacyl-sn-glycerol(20:5(5Z,8Z,11Z,14Z,17Z)/16:1(9Z)) (MNXM1091564; biggM:12dgr205n31619Z)
- Digalactosyl-diacylglycerol(20:5(5Z,8Z,11Z,14Z,17Z)/16:0) (MNXM1092844; biggM:dgdg205n3160)
- 1,2-Diacyl-3-O-galactosyl-sn-glycerol(20:5(5Z,8Z,11Z,14Z,17Z)/16:0) (MNXM1093377; biggM:mgdg205n3160)
- 1,2-Diacyl-3-O-galactosyl-sn-glycerol(20:5(5Z,8Z,11Z,14Z,17Z)/16:1(9Z)) (MNXM1093378; biggM:mgdg205n31619Z)

The same reaction in each source database:
- BiGG: 1,2-Diacyl-sn-glycerol(20:5(5Z,8Z,11Z,14Z,17Z)/16:1(9Z)) + Digalactosyl-diacylglycerol(20:5(5Z,8Z,11Z,14Z,17Z)/16:0) = 1,2-Diacyl-3-O-galactosyl-sn-glycerol(20:5(5Z,8Z,11Z,14Z,17Z)/16:0) + 1,2-Diacyl-3-O-galactosyl-sn-glycerol(20:5(5Z,8Z,11Z,14Z,17Z)/16:1(9Z))

Names: Galactolipid galactosyltransferase(20:5(5Z,8Z,11Z,14Z,17Z)/16:0)

Source identifiers: BiGG GGGT_EPA_PALM_8_h
MetaNetX MNXR157640
